Pathway figure: MicroRNA (miRNA) regulation in the maintenance of male hormonal balance
Paper: Roles of microRNAs in mammalian reproduction: from the commitment of germ cells to peri‐implantation embryos. Abu Musa Md Talimur Reza, et al. Biol Rev Camb Philos Soc. 2019 Apr;94(2):415-438. PMC7379200, F3
Possible Homo sapiens genes, matched automatically to the figure's text: ZEB1, GLG1, POU2F1, MEIS1, MIR342, MIR183, PTEN, STAR, ABCA1, MIR98, MIR890, MIR888, MIR892A, MIR762, DSC1, EPS15, RNF4, AR, MIR297, MIR449A, MIR421, MIR634, MIR4496, MIR21, MIR122, GLI3

Caption: MicroRNA (miRNA) regulation in the maintenance of male hormonal balance. A panel of miRNAs regulates Pou2f1‐ and Meis1‐mediated gonadotropin‐releasing hormone signalling by targeting Zeb1, and thus these miRNAs may play important roles in the maintenance of hormonal balance. The expression of miRNAs changes with levels of different reproductive hormones; additionally, hormonal balance is reported to be miRNA‐dependent, as miRNAs regulate the proliferation, differentiation, function, and apoptosis of male steroidogenic cells. Thus, miRNAs, genes, and hormones develop a feedback loop that optimizes spermatogenesis; any imbalance in the feedback loop can result in azoospermia, oligospermia, infertility, and reproductive failure in males. FSH, follicle‐stimulating hormone; LH, luteneizing hormone; PL, prolactin; GnRH, gonadotropin‐releasing hormone; PTEN, phosphatase and tensin homolog; EPS15, epidermal growth factor receptor pathway substrate 15; AR, androgen receptor; Cebpb, CCAAT/enhancer binding protein beta; Zeb1, zinc finger E‐box binding homeobox 1; Glg1, golgi glycoprotein 1; BMP4, bone morphogenetic protein 4; Ptgfrn, prostaglandin F2 receptor inhibitor; Pou2f1, POU class 2 homeobox 1; Meis1, meis homeobox 1; Cyp11a1, cytochrome P450 family 11 subfamily A member 1; Star, steroidogenic acute regulatory protein; Nr5a1, nuclear receptor subfamily 5 group A member 1; Ldlr, low density lipoprotein receptor; Abca1, ATP binding cassette subfamily A Member 1; Abcg1, ATP binding cassette subfamily G member 1; Srebp‐1c, sterol regulatory element binding transcription factor 1; Bcl‐w, BCL2 like 2; Ccng1, cyclin G1; Foxd1, forkhead box D1; Dsc1, desmocollin 1; GLI3, GLI family zinc finger 3; RNF4, ring finger protein 4.
